Agmatine biosynthesis in Pisum sativum (Garden pea) (Lathyrus oleraceus)

Class: Amine and polyamine biosynthesis

Sub-pathway: agmatine from L-arginine
Step 1 of 1: Arginine decarboxylase, UniProt Q43075, EC 4.1.1.19
  L-arginine + H(+) = agmatine + CO2 [RHEA:17641]
  Cofactors: pyridoxal 5'-phosphate, Mg(2+)
